Organism: Saccharomyces cerevisiae S288C
Source: Saccharomyces Genome Database

Activated targets (1):
- ARF1 (YDL192W), Arf family GTPase ARF1: in vitro assay

Regulator: GEA2
Regulator gene: YEL022W, Arf family guanine nucleotide exchange factor GEA2
